EC 1.6.5.2: NAD(P)H dehydrogenase (quinone) (BRENDA) (part 4 of 10)
Specific activity in Homo sapiens: 435.3 µmol/min/mg (recombinant enzyme) [Phillips 1999]; 0.0000199 µmol/min/mg (in total leucocytes) [Tijhuis 2008]; 0.0000239 µmol/min/mg (in lymphocytes) [Tijhuis 2008]; 0.000072 µmol/min/mg (in rectal biopsies of the C609T genotype) [Tijhuis 2008]; 0.00011 µmol/min/mg (in rectal biopsies of the C609C genotype) [Tijhuis 2008]; 800 µmol/min/mg (purified enzyme) [Reigan 2007]; 0.001 µmol/min/mg (below, recombinant enzyme NQO1, substrate 10a, pH not specified in the publication, 37°C) [Burke 2011]; 0.001 µmol/min/mg (below, recombinant enzyme NQO1, substrate 10f, pH not specified in the publication, 37°C) [Burke 2011]; 0.001 µmol/min/mg (below, recombinant enzyme NQO1, substrate 10g, pH not specified in the publication, 37°C) [Burke 2011]; 0.001 µmol/min/mg (below, recombinant enzyme NQO1, substrate 10h, pH not specified in the publication, 37°C) [Burke 2011]; 0.001 µmol/min/mg (below, recombinant enzyme NQO1, substrate 10o, pH not specified in the publication, 37°C) [Burke 2011]; 0.001 µmol/min/mg (below, recombinant enzyme NQO1, substrate 11d, pH not specified in the publication, 37°C) [Burke 2011]; 0.001 µmol/min/mg (below, recombinant enzyme NQO1, substrate 11e, pH not specified in the publication, 37°C) [Burke 2011]; 0.001 µmol/min/mg (below, recombinant enzyme NQO1, substrate 11h, pH not specified in the publication, 37°C) [Burke 2011]; 0.001 µmol/min/mg (below, recombinant enzyme NQO1, substrate 11i, pH not specified in the publication, 37°C) [Burke 2011]; 0.001 µmol/min/mg (below, recombinant enzyme NQO1, substrate 11k, pH not specified in the publication, 37°C) [Burke 2011]; 0.001 µmol/min/mg (below, recombinant enzyme NQO1, substrate 11l, pH not specified in the publication, 37°C) [Burke 2011]; 0.0014 µmol/min/mg (recombinant enzyme NQO1, substrate 10k, pH not specified in the publication, 37°C) [Burke 2011]; 0.0062 µmol/min/mg (recombinant enzyme NQO1, substrate 5-(aziridin-1-yl)-2,4-dinitrobenzamide, i.e. CB-1954, pH not specified in the publication, 37°C) [Burke 2011]; 0.011 µmol/min/mg (recombinant enzyme NQO1, substrate 10c, pH not specified in the publication, 37°C) [Burke 2011]; 0.013 µmol/min/mg (recombinant enzyme NQO1, substrate 2-(3,5-dinitropyridin-2-yl)-1,2,3,4-tetrahydroisoquinoline, pH not specified in the publication, 37°C) [Burke 2011]; 0.016 µmol/min/mg (recombinant enzyme NQO1, substrate 11a, pH not specified in the publication, 37°C) [Burke 2011]; 0.02 µmol/min/mg (recombinant enzyme NQO1, substrate 10n, pH not specified in the publication, 37°C) [Burke 2011]
Specific activity in Homo sapiens: 0.038 µmol/min/mg (recombinant enzyme NQO1, substrate 10j, pH not specified in the publication, 37°C) [Burke 2011]; 0.042 µmol/min/mg (recombinant enzyme NQO1, substrate 10e, pH not specified in the publication, 37°C) [Burke 2011]; 0.053 µmol/min/mg (recombinant enzyme NQO1, substrate 10d, pH not specified in the publication, 37°C) [Burke 2011]; 0.076 µmol/min/mg (recombinant enzyme NQO1, substrate 10m, pH not specified in the publication, 37°C) [Burke 2011]; 0.11 µmol/min/mg (recombinant enzyme NQO1, substrate 10b, pH not specified in the publication, 37°C) [Burke 2011]; 0.17 µmol/min/mg (recombinant enzyme NQO1, substrate 5,6-dihydro-10-nitropyrido[3'',2'':4',5']imidazo[2',1'-a]isoquinoline 12-oxide, pH not specified in the publication, 37°C) [Burke 2011]; 38.1 µmol/min/mg (substrate 3-(hydroxymethyl)-5-methoxy-1-methyl-1H-indazole-4,7-dione, pH 7.4, 22°C) [Newsome 2013]; 53.9 µmol/min/mg (substrate methyl 5-methoxy-4,7-dioxo-4,7-dihydro-1-benzothiophene-2-carboxylate, pH 7.4, 22°C) [Newsome 2013]; 63.8 µmol/min/mg (substrate 5-methoxy-4,7-dioxo-4,7-dihydro-1-benzothiophene-2-carboxylic acid, pH 7.4, 22°C) [Newsome 2013]; 80.8 µmol/min/mg (substrate 2-(1-hydroxyethyl)-5-methoxy-3-methyl-1-benzofuran-4,7-dione, pH 7.4, 22°C) [Newsome 2013]; 87.9 µmol/min/mg (substrate 3-(1-hydroxyethyl)-5-methoxy-2-methyl-1-benzofuran-4,7-dione, pH 7.4, 22°C) [Newsome 2013]; 280 µmol/min/mg (pH not specified in the publication, temperature not specified in the publication) [Zhang 2017b]
Function in Homo sapiens: physiological function (artificial overexpression of NQO1 is able to increase the level of hydroquinone and cell sensitivity to IPI-504. NQO1 activity is not a determinant of IPI-504 activity) [Douglas 2009]; physiological function (NQO1, a 20S proteasome gatekeeper, binds and induces robust c-Fos accumulation by blocking the ubiquitin-independent degradation pathway. NQO1 protects monomeric c-Fos from proteasomal ubiquitin-independent degradation. NQO1 is important to ensure immediate c-Fos accumulation in response to serum) [Adler 2010]; the homodimeric flavoprotein is unique among reductases, as it catalyzes the direct two-electron reduction of a wide variety quinones using NADH or NADPH as cofactor. Substrate docking studies, overview [Mendoza 2012]; physiological function (protein expression but not activity of NQO1 is weakly negatively correlated with age. No sex differences are observed for either protein expression or activity and for ethnicity. Caucasians have greater NQO1 activity than Asians. Overweight children have statistically significantly higher NQO1 activity as compared with ideal weight children) [Rougee 2016]; physiological function (NQO1 overexpression inhibits apoptosis-associated gene Bcl-2 expression and promotes apoptosis-associated gene Bax and caspase-3 expression, whereas NQO1 silencing plays a contrasting role. NQO1 activates AMP-activated protein kinase AMPK and proliferator-activated receptor gamma coactivator PGC-1a, and the AMPK inhibitor compound C blocks NQO1-induced PGC-1a activationand partially abolishes NQO1-induced cell apoptosis and proliferation inhibition in hepatocellular carcinoma cells) [Zhang 2017a]; physiological function (treatment of normal human melanocytes with carnosic acid, a transcriptional inducer of the NQO1 gene, notably suppresses the cell killing effect of tyrosinase inhibitor rhododendrol. The effect is mostly abolished by ES936, a highly specific NQO1 inhibitor. Conditional overexpression of the human NQO1 transgene in mouse B16BL6 cells leads to an expression-dependent increase of cell survival after rhododendrol treatment) [Okubo 2016]
Expression in Homo sapiens: up-regulated (docosahexaenoic acid, DHA, activates transcription factor Nrf2, possibly through modification of a critical Keap1 cysteine288 residue and protein kinase delta-mediated phosphorylation of Nrf2, leading to upregulation of heme oxygenase HO-1 and NQO1 expression) [Bang 2017]
Localisation in Homo sapiens: cytosol [Stiborova 2003, Covarrubias 2006, Bianchet 2008, Gonzalez-Aragon 2010, Rougee 2016]; cytosol (mainly) [Mendoza 2012]; endoplasmic reticulum [Mendoza 2012]; extracellular [Mendoza 2012]; membrane [Mendoza 2012]; mitochondrion [Mendoza 2012]; NQO1 is located mainly in the cytosol of cells, but can be found also in the nucleus, endoplasmic reticulum, cellular membrane, and mitochondria, as well as extracellularly [Mendoza 2012]; nucleus [Mendoza 2012]
Source tissue in Homo sapiens: liver (traces) [Vella 2005]; no expression in erythrocytes [Vella 2005]; kidney [Stiborova 2003]; liver [Stiborova 2003, Covarrubias 2006, Rougee 2016, Zhang 2017b]; brain (the ratio of frontal to cerebellar NQO1 activity is significantly increased in patients with Alzheimers disease versus controls, specific localization to astrocytes and neurites surrounding senile plaques. Neuronal NQO1 staining seen in frontal cortex of Alzheimers disease patients is absent in frontal cortex of controls, but is found to the same extent in neurons of the substantia nigra of both Alzheimers disease patients and controls) [SantaCruz 2004]; cerebellar cortex (the ratio of frontal to cerebellar NQO1 activity is significantly increased in patients with Alzheimers disease versus controls) [SantaCruz 2004]; cerebellum (the ratio of frontal to cerebellar NQO1 activity is significantly increased in patients with Alzheimers disease versus controls) [SantaCruz 2004]; MDA-468 cell (human breast cancer cell line lacking enzyme due to genetic polymorphism) [Guo 2005]; pancreas (pancreatic tissues from smokers and pancreatic adenocarcinomas) [Lyn-Cook 2006]; MCF-7 cell [Han 2007, Sripathy 2008, Douglas 2009, Adler 2010, Zhang 2011]; astrocyte (enzyme is highly upregulated in active and chronic multiple sclerosis lesions, particularly in hypertrophic astrocytes and myelin-laden macrophages) [van Horssen 2006]; macrophage (enzyme is highly upregulated in active and chronic multiple sclerosis lesions, particularly in hypertrophic astrocytes and myelin-laden macrophages) [van Horssen 2006]; keratinocyte (up-regulation of enzyme upon exposure to L-dopa and tetrahydropapaveroline) [Foppoli 2005]; liver (patients with liver damage due to acetaminophen overdose or primary biliary cirrhosis) [Aleksunes 2006]; blood [Ergen 2008, Wang 2008]; Hep-G2 cell [Joung 2007]; MiaPaCa-2 cell [Colucci 2007, Reigan 2007, Nolan 2007, Colucci 2008, Nolan 2010, Nolan 2009]; MiaPaCa-2 cell (human pancreatic carcinoma cells) [Colucci 2007]; colonic adenocarcinoma cell (NQO1-deficient BE and NQO1-rich BE-NQ) [Hassani 2008]; colonic cancer cell (BE human colon adenocarcinoma cells, stably NQO1-transfected BE-NQ cells69) [Hassani 2008]; B-lymphoblastoid cell line (wild-type p53immortalized B-cell lymphoblasts from individuals with heterozygous NQO1; homozygous NQO1+/- and missing NQO1, LBL51) [Fagerholm 2008]; leukocyte (for genotyping) [Fagerholm 2008]; MCF-7 cell (wild-type p53 breast cancer cell lines MCF7 transfected with MCF7-NQO1 to overexpress NQO1, MCF7-SUP8 to knockdown NQO1) [Fagerholm 2008]
Source tissue in Homo sapiens: U2-OS cell (p53 mutant MDA-MB-157 and MDAMB-231, dominant negative p53) [Fagerholm 2008]; leukocyte [Tijhuis 2008]; leukocyte (no correlation between NQO1 activity in rectal biopsies and NQO1 activity in total leukocytes. No correlation between total leukocyte and lymphocyte NQO1 activity) [Tijhuis 2008]; lymphocyte (no correlation between NQO1 activity in rectal biopsies and NQO1 activity in total lymphocytes. No correlation between total leukocyte and lymphocyte NQO1 activity) [Tijhuis 2008]; rectum [Tijhuis 2008]; rectum (rectal activity is higher among NQO1 609CC-genotypes as compared to 609CT-genotypes, whereas mRNA is higher among 609CT-genotypes. Activity and mRNA correlate among NQO1 609CC-genotypes but not among 609CT-genotypes) [Tijhuis 2008]; neuron [Jia 2008]; SH-SY5Y cell [Jia 2008]; A-549 cell [Song 2008, Choi 2007, Nolan 2010, Douglas 2009, Bian 2015, Gayam 2016]; lung cancer cell [Song 2008]; HCT-116 cell [Begleiter 2008, Nolan 2009, Douglas 2009, Adler 2010, Zhang 2011]; lung epithelial cancer cell [Choi 2007]; MCF-10A cell [Sripathy 2008, Bang 2017]; BxPC-3 cell [Colucci 2008]; pancreatic cancer cell (upregulation or overexpression of the enzyme in tumours) [Colucci 2008]; A-375 cell (low NQO1 activity. The redox dye 2,6-dichlorophenolindophenol may serve as a prooxidant chemotherapeutic targeting human melanoma cells in vitro and in vivo. DCPIP-apoptogenicity observed in the human melanoma cell lines A375 and G361 is inversely correlated with NAD(P)H:quinone oxidoreductase (NQO1) expression levels. 2,6-Dichlorophenolindophenol apoptogenic potency observed in human A375 and G361 melanoma cells is a function of cellular NQO1 expression levels) [Cabello 2009]; G-361 cell (the redox dye 2,6-dichlorophenolindophenol may serve as a prooxidant chemotherapeutic targeting human melanoma cells in vitro and in vivo. DCPIP-apoptogenicity observed in the human melanoma cell lines A375 and G361 is inversely correlated with NAD(P)H:quinone oxidoreductase (NQO1) expression levels. 2,6-Dichlorophenolindophenol apoptogenic potency observed in human A375 and G361 melanoma cells is a function of cellular NQO1 expression levels) [Cabello 2009]; HT-29 cell [Nolan 2010, Douglas 2009, Sasaki 2014]; HeLa cell [Gonzalez-Aragon 2010]; A-2780 cell [Douglas 2009]; AsPC-1 cell [Douglas 2009]; BT-474 cell [Douglas 2009]; DAUDI cell [Douglas 2009]; HCC-827 cell [Douglas 2009]; IGROV-1 cell [Douglas 2009]; JIMT-1 cell [Douglas 2009]; L3.6pl cell [Douglas 2009]
Source tissue in Homo sapiens: MDA-MB-231 cell [Douglas 2009]; NQO1 is not detected in the acute myelogenous leukemia cell line MV4:11 or in the non-small cell lung cancer cell line HCC-4006 [Douglas 2009]; NCI-H1650 cell [Douglas 2009]; NCI-H1975 cell [Douglas 2009]; NCI-H460 cell [Douglas 2009]; SK-BR-3 cell [Douglas 2009]; SKOV-3 cell [Douglas 2009]; SW-480 cell [Douglas 2009]; HEK-293 cell [Adler 2010]; colonic cancer cell (overexpression) [Mendoza 2012]; commercial preparation (recombinant human NQO1) [Mendoza 2012]; non-small cell lung cancer cell (overexpression) [Mendoza 2012]; pancreatic cancer cell (overexpression) [Mendoza 2012]; IMR-90 cell [Zhang 2011]; PANC-1 cell [Siegel 2011]; PANC-1 cell (The stably transfected Panc-1/C5 cell line expressing NQO1 was generated from Panc-1 cells by electroporation with an elongation factor 1alpha-driven internal ribosome entry site expression vector containing full-length human NQO1-1 cDNA.) [Siegel 2011]; pancreatic cancer cell [Siegel 2011]; liver (protein expression but not activity of NQO1 is weakly negatively correlated with age. No sex differences are observed for either protein expression or activity and for ethnicity. Caucasians have greater NQO1 activity than Asians. Overweight children have statistically significantly higher NQO1 activity as compared with ideal weight children) [Rougee 2016]; lung (lung cancer tissue) [Nagata 2013]; HEP-3B cell [Zhang 2017a]; SK-HEP-1 cell [Zhang 2017a]; 250MK cell [Glorieux 2016]; MCF-7 cell (oxidative stress-resistant MCF-7 breast cancer cells, derived from MCF-7 cells, which were rendered resistant by chronic exposure to an H2O2-generating system made by mixing a redox cycler (menadione) with a reducing agent such as ascorbate.) [Glorieux 2016]; HL-60 cell [Gayam 2016]; small cell lung cancer cell [Cui 2014]; melanocyte [Okubo 2016]; melanoma cell [Kasai 2016]; non-small cell lung carcinoma cell [Kasai 2016]
Variants in Homo sapiens: C609T no significant differences between distributions of NQO1 C609T genotypes in patients with prostate cancer and controls [Ergen 2008]; P187S protein undergoes rapid turnover via the ubiquitin proteasomal pathway, cells with the homozygous NQO1*2 genotype have no measurable NQO1 activity [Fagerholm 2008]; C609T (during cardiopulmonary bypass, interleukin-6 concentrations are increased in NQO1 T carriers compared to T non-carriers, i. e. non-laminar flow during during cardiopulmonary bypass is more deleterious in patients with NQO1 T carriers) [Isbir 2008]; QR1-deficient individuals exposed to occupational benzene are at a substantially higher risk of contracting leukemia than normal individuals [Bianchet 2008]; C609T (natural polymorphism which may affect amrubicin-related pharmacokinetics and clinical outcomes in lung cancer treatment. At a dose of 40 mg/m2, the T/T genotype exhibits a tendency toward a relationship with decreased concentrations of amrubicinol on days 2 and 4 of treatment. The genotype also shows a significant decrease of hematological toxicities) [Nagata 2013]; P187S (naturally occurring single-nucleotide polymorphism implicated in the development of various cancers. Crystal structure is almost identcal to wild-type, the amino acid exchange destabilizes interactions between the core and C-terminus, leading to depopulation of the native structure in solution and severely compromising the catalytic capacity of the variant protein) [Lienhart 2014]; R139W (single nucleotide polymorphism, variant protein adopts the same structure both in the crystal as in solution, and kinetic parameters are similar to those reported for the wild-type protein. Thermostability of the variant is only slightly affected) [Lienhart 2017]; medicine (use of endogenous NQO1 enzyme for nanocarrier-based drug delivery in tumors. The rotaxane nanovalve system is composed of a linear stalk anchoring on the surface of mesoporous silica nanoparticles, an alpha-cyclodextrin ring that encircles it and locks the payload cargo molecules in the mesopores, and a benzoquinone stopper incorporated at the end of the stalk. The gate opening and controlled release of the cargo are triggered by cleavage of the benzoquinone stopper using an endogenous NQO1 enzyme) [Gayam 2016]
Subunits in Homo sapiens: dimer (2 * 30835, electrospray mass spectrometry) [Chen 1994]; dimer (2 * 26000, NAD(P)H:quinone acceptor oxidoreductase 2, SDS-PAGE) [Wu 1997]; homodimer [Colucci 2008, Mendoza 2012]; dimer [Bianchet 2008]
Molecular weight in Homo sapiens: 30835 Da (2 * 30835, electrospray mass spectrometry) [Chen 1994]; 26000 Da (2 * 26000, NAD(P)H:quinone acceptor oxidoreductase 2, SDS-PAGE) [Wu 1997]; 50000 Da (NAD(P)H:quinone acceptor oxidoreductase 2, gel filtration) [Wu 1997]; 60000 Da [Colucci 2008]
pH optimum in Homo sapiens: 7.1 (assay at) [Mendoza 2012]; 7.4 (assay at) [Siegel 2011]
Temperature optimum in Homo sapiens: 22-26 °C (assay at) [Mendoza 2012]; 37 °C (assay at) [Burke 2011]; 27 °C (assay at) [Siegel 2011]
Thermal stability in Homo sapiens: 52 °C (melting point, mutant R139W) [Lienhart 2017]; 54 °C (melting point, wild-type) [Lienhart 2017]
Crystal structure in Homo sapiens: hanging drop vapor diffusion from a solution containing 10-15 mg/ml enzyme in 25 mM Tris-HCl, pH 8.0, 0.005 mM FAD, mixed with equal volumes of reservoir solution consisting of 30% polyethylene glycol 3350, 200 mM sodium acetate and 100 mM sodium tricine, pH 8.5, x-ray structure, 1.7 A resolution [Faig 2000]; crystal structure of enzyme complexed with 5-methoxy-1,2-dimethyl-3-[(4-nitrophenoxy)methyl]indole-4,7-dione, 1.8 A resolution [Winski 2001]; in complex with inhibitor dicoumarol [Asher 2006]; in complex with anticancer prodrug CB1954 [AbuKhader 2005]; 1H69 crystal structure-based in silico model of NQO1 active site, NQO1 complex with bound FAD and indolequinone [Hassani 2008]; dicumarol, RH1, E09 or ARH019 co-crystallized with NQO1 [Colucci 2008]; apo QR1 and QR1 in complex with duroquinone, to 2.0 A resolution [Bianchet 2008]; in complex with 4-hydroxy-6,7-dimethyl-3-(1-naphthylmethyl)-2H-chromen-2-one, hanging drop vapor diffusion method, using 2.4 M ammonium sulfate and 0.1 M Tris buffer pH 8.5 [Nolan 2009]; structure of mutant P187S [Lienhart 2014]; mutant R139W, to 2.09 A resolution [Lienhart 2017]
Cloning in Homo sapiens: expression in Escherichia coli [Chen 1994, Colucci 2007, Lienhart 2017]; NAD(P)H:quinone acceptor oxidoreductase 2 [Wu 1997]; QR-ARE-luciferase reporter plasmid expressed in MCF-7 cells [Han 2007]; expressed in Escherichia coli [Colucci 2007, Reigan 2007]
Purification in Homo sapiens: recombinant enzyme [Chen 1995a]; recombinant NAD(P)H:quinone acceptor oxidoreductase 2, affinity chromatography on Affi-gel blue [Wu 1997]; by affinity chromatography [Colucci 2007, Reigan 2007]; of the recombinant protein by cibacron blue affinity chromatography [Colucci 2007]

References:
[Chen 1994] Chen, S.; Clarke, P.E.; Martino, P.A.; Deng, P.S.K.; Yeh, C.H.; Lee, T.D.; Prochaska, H.J.; Talalay, P. Mouse liver NAD(P)H:quinone acceptor oxidoreductase: protein sequence analysis by tandem mass spectrometry, cDNA cloning, expression in Escherichia coli, and enzyme activity analysis (1994), Protein Sci., 3, 1296-1304.
[Chen 1995a] Chen, S.; Knox, R.; Lewis, A.D.; Friedlos, F.; Workman, P.; Deng, P.S.K.; Fung, M.; Ebenstein, D.; Wu, K.; Tsai, T.M. Catalytic properties of NAD(P)H:quinone acceptor oxidoreductase: study involving mouse, rat, human, and mouse-rat chimeric enzymes (1995), Mol. Pharmacol., 47, 934-939.
[Wu 1997] Wu, K.; Knox, R.; Sun, X.Z.; Joseph, P.; Jaiswal, A.K.; Zhang, D.; Deng, P.S.K.; Chen, S. Catalytic properties of NAD(P)H:quinone oxidoreductase-2 (NQO2), a dihydronicotinamide riboside dependent oxidoreductase (1997), Arch. Biochem. Biophys., 347, 221-228.
[Phillips 1999] Phillips, R.M. Inhibition of DT-diaphorase (NAD(P)H:quinone oxidoreductase, EC 1.6.99.2) by 5,6-dimethylxanthenone-4-acetic acid (DMXAA) and flavone-8-acetic acid (FAA): implications for bioreductive drug development (1999), Biochem. Pharmacol., 58, 303-310.
[Faig 2000] Faig, M.; Bianchet, M.A.; Talalay, P.; Chen, S.; Winski, S.; Ross, D.; Amzel, L.M. Structures of recombinant human and mouse NAD(P)H:quinone oxidoreductases: species comparison and structural changes with substrate binding and release (2000), Proc. Natl. Acad. Sci. USA, 97, 3177-3182.
[Winski 2001] Winski, S.L.; Faig, M.; Bianchet, M.A.; Siegel, D.; Swann, E.; Fung, K.; Duncan, M.W.; Moody, C.J.; Amzel, L.M.; Ross, D. Characterization of a mechanism-based inhibitor of NAD(P)H:quinone oxidoreductase 1 by biochemical, X-ray crystallographic, and mass spectrometric approaches (2001), Biochemistry, 40, 15135-15142.
[Vella 2005] Vella, F.; Ferry, G.; Delagrange, P.; Boutin, J.A. NRH:quinone reductase 2: an enzyme of surprises and mysteries (2005), Biochem. Pharmacol., 71, 1-12.
[Stiborova 2003] Stiborova, M.; Frei, E.; Sopko, B.; Sopkova, K.; Markova, V.; Lankova, M.; Kumstyrova, T.; Wiessler, M.; Schmeiser, H.H. Human cytosolic enzymes involved in the metabolic activation of carcinogenic aristolochic acid: evidence for reductive activation by human NAD(P)H:quinone oxidoreductase (2003), Carcinogenesis, 24, 1695-1703.
[SantaCruz 2004] SantaCruz, K.S.; Yazlovitskaya, E.; Collins, J.; Johnson, J.; DeCarli, C. Regional NAD(P)H:quinone oxidoreductase activity in Alzheimer's disease (2004), Neurobiol. Aging, 25, 63-69.
[Asher 2006] Asher, G.; Dym, O.; Tsvetkov, P.; Adler, J.; Shaul, Y. The crystal structure of NAD(P)H quinone oxidoreductase 1 in complex with its potent inhibitor dicoumarol (2006), Biochemistry, 45, 6372-6378.
[Guo 2005] Guo, W.; Reigan, P.; Siegel, D.; Zirrolli, J.; Gustafson, D.; Ross, D. Formation of 17-allylamino-demethoxygeldanamycin (17-AAG) hydroquinone by NAD(P)H:quinone oxidoreductase 1: role of 17-AAG hydroquinone in heat shock protein 90 inhibition (2005), Cancer Res., 65, 10006-10015.
[Lyn-Cook 2006] Lyn-Cook, B.D.; Yan-Sanders, Y.; Moore, S.; Taylor, S.; Word, B.; Hammons, G.J. Increased levels of NAD(P)H: quinone oxidoreductase 1 (NQO1) in pancreatic tissues from smokers and pancreatic adenocarcinomas: A potential biomarker of early damage in the pancreas (2006), Cell Biol. Toxicol., 22, 73-80.
[Han 2007] Han, E.H.; Hwang, Y.P.; Jeong, T.C.; Lee, S.S.; Shin, J.G.; Jeong, H.G. Eugenol inhibit 7,12-dimethylbenz[a]anthracene-induced genotoxicity in MCF-7 cells: Bifunctional effects on CYP1 and NAD(P)H:quinone oxidoreductase (2007), FEBS Lett., 581, 749-756.
[van Horssen 2006] van Horssen, J.; Schreibelt, G.; Bo, L.; Montagne, L.; Drukarch, B.; van Muiswinkel, F.L.; de Vries, H.E. NAD(P)H:quinone oxidoreductase 1 expression in multiple sclerosis lesions (2006), Free Radic. Biol. Med., 41, 311-317.
[Foppoli 2005] Foppoli, C.; De Marco, F.; Blarzino, C.; Perluigi, M.; Cini, C.; Coccia, R. Biological response of human diploid keratinocytes to quinone-producing compounds: role of NAD(P)H:quinone oxidoreductase 1 (2005), Int. J. Biochem. Cell Biol., 37, 852-863.
[AbuKhader 2005] AbuKhader, M.; Heap, J.; De Matteis, C.; Kellam, B.; Doughty, S.W.; Minton, N.; Paoli, M. Binding of the anticancer prodrug CB1954 to the activating enzyme NQO2 revealed by the crystal structure of their complex (2005), J. Med. Chem., 48, 7714-7719.
[Covarrubias 2006] Covarrubias, V.G.; Lakhman, S.S.; Forrest, A.; Relling, M.V.; Blanco, J.G. Higher activity of polymorphic NAD(P)H:quinone oxidoreductase in liver cytosols from blacks compared to whites (2006), Toxicol. Lett., 164, 249-258.
[Aleksunes 2006] Aleksunes, L.M.; Goedken, M.; Manautou, J.E. Up-regulation of NAD(P)H quinone oxidoreductase 1 during human liver injury (2006), World J. Gastroenterol., 12, 1937-1940.
[Ergen 2008] Ergen, H.A.; Gormus, U.; Narter, F.; Zeybek, U.; Bulgurcuoglu, S.; Isbir, T. Investigation of NAD(P)H:quinone oxidoreductase 1 (NQO1) C609T polymorphism in prostate cancer (2008), Anticancer Res., 27, 4107-4110.
[Joung 2007] Joung, E.J.; Li, M.H.; Lee, H.G.; Somparn, N.; Jung, Y.S.; Na, H.K.; Kim, S.H.; Cha, Y.N.; Surh, Y.J. Capsaicin induces heme oxygenase-1 expression in HepG2 cells via activation of PI3K-Nrf2 signaling: NAD(P)H:quinone oxidoreductase as a potential target (2007), Antioxid. Redox Signal., 9, 2087-2098.
[Wang 2008] Wang, Y.H.; Lee, Y.H.; Tseng, P.T.; Shen, C.H.; Chiou, H.Y. Human NAD(P)H:quinone oxidoreductase 1 (NQO1) and sulfotransferase 1A1 (SULT1A1) polymorphisms and urothelial cancer risk in Taiwan (2008), J. Cancer Res. Clin. Oncol., 134, 203-209.
[Colucci 2007] Colucci, M.A.; Reigan, P.; Siegel, D.; Chilloux, A.; Ross, D.; Moody, C.J. Synthesis and evaluation of 3-aryloxymethyl-1,2-dimethylindole-4,7-diones as mechanism-based inhibitors of NAD(P)H:quinone oxidoreductase 1 (NQO1) activity (2007), J. Med. Chem., 50, 5780-5789.
[Hassani 2008] Hassani, M.; Cai, W.; Koelsch, K.H.; Holley, D.C.; Rose, A.S.; Olang, F.; Lineswala, J.P.; Holloway, W.G.; Gerdes, J.M.; Behforouz, M.; Beall, H.D. Lavendamycin antitumor agents: structure-based design, synthesis, and NAD(P)H:quinone oxidoreductase 1 (NQO1) model validation with molecular docking and biological studies (2008), J. Med. Chem., 51, 3104-3115.
[Fagerholm 2008] Fagerholm, R.; Hofstetter, B.; Tommiska, J.; Aaltonen, K.; Vrtel, R.; Syrjaekoski, K.; Kallioniemi, A.; Kilpivaara, O.; Mannermaa, A.; Kosma, V.M.; Uusitupa, M.; Eskelinen, M.; Kataja, V.; Aittomaeki, K.; von Smitten, K.; Heikkilae, P.; Lukas, J.; Holli, K.; Bartkova, J.; Blomqvist, C.; Bartek, J. NAD(P)H:quinone oxidoreductase 1 NQO1*2 genotype (P187S) is a strong prognostic and predictive factor in breast cancer (2008), Nat. Genet., 40, 844-853.
[Tijhuis 2008] Tijhuis, M.J.; Boerboom, A.M.; Visker, M.H.; Op den Camp, L.; Nagengast, F.M.; Tan, A.C.; Rietjens, I.M.; Kok, F.J.; Aarts, J.M.; Kampman, E. The influence of fruit and vegetable consumption and genetic variation on NAD(P)H:quinone oxidoreductase (NQO1) phenotype in an endoscopy-based population (2008), Nutr. Cancer, 60, 204-215.
[Reigan 2007] Reigan, P.; Colucci, M.A.; Siegel, D.; Chilloux, A.; Moody, C.J.; Ross, D. Development of indolequinone mechanism-based inhibitors of NAD(P)H:quinone oxidoreductase 1 (NQO1): NQO1 inhibition and growth inhibitory activity in human pancreatic MIA PaCa-2 cancer cells (2007), Biochemistry, 46, 5941-5950.
[Jia 2008] Jia, Z.; Zhu, H.; Misra, H.P.; Li, Y. Potent induction of total cellular GSH and NQO1 as well as mitochondrial GSH by 3H-1,2-dithiole-3-thione in SH-SY5Y neuroblastoma cells and primary human neurons: protection against neurocytotoxicity elicited by dopamine, 6-hydroxydopamine, 4-hydroxy-2-no (2008), Brain Res., 1197, 159-169.
[Isbir 2008] Isbir, C.S.; Ergen, A.; Tekeli, A.; Zeybek, U.; Gormus, U.; Arsan, S. The effect of NQO1 polymorphism on the inflammatory response in cardiopulmonary bypass (2008), Cell Biochem. Funct., 26, 534-538.
[Song 2008] Song, C.W.; Chae, J.J.; Choi, E.K.; Hwang, T.S.; Kim, C.; Lim, B.U.; Park, H.J. Anti-cancer effect of bio-reductive drug beta-lapachon is enhanced by activating NQO1 with heat shock (2008), Int. J. Hyperthermia, 24, 161-169.
[Nolan 2007] Nolan, K.A.; Zhao, H.; Faulder, P.F.; Frenkel, A.D.; Timson, D.J.; Siegel, D.; Ross, D.; Burke, T.R.; Stratford, I.J.; Bryce, R.A. Coumarin-based inhibitors of human NAD(P)H:quinone oxidoreductase-1. Identification, structure-activity, off-target effects and in vitro human pancreatic cancer toxicity (2007), J. Med. Chem., 50, 6316-6325.
[Begleiter 2008] Begleiter, A.; Hewitt, D.; Gibson, S.B.; Johnston, J.B. Investigation of an NQO1 polymorphism as a possible risk and prognostic factor for chronic lymphocytic leukemia (2008), Leuk. Res., 33, 74-81.
[Choi 2007] Choi, E.K.; Terai, K.; Ji, I.M.; Kook, Y.H.; Park, K.H.; Oh, E.T.; Griffin, R.J.; Lim, B.U.; Kim, J.S.; Lee, D.S.; Boothman, D.A.; Loren, M.; Song, C.W.; Park, H.J. Upregulation of NAD(P)H:quinone oxidoreductase by radiation potentiates the effect of bioreductive beta-lapachone on cancer cells (2007), Neoplasia, 9, 634-642.
[Sripathy 2008] Sripathy, S.P.; Chaplin, L.J.; Gaikwad, N.W.; Rogan, E.G.; Montano, M.M. hPMC2 is required for recruiting an ERbeta coactivator complex to mediate transcriptional upregulation of NQO1 and protection against oxidative DNA damage by tamoxifen (2008), Oncogene, 27, 6376-6384.
[Colucci 2008] Colucci, M.A.; Moody, C.J.; Couch, G.D. Natural and synthetic quinones and their reduction by the quinone reductase enzyme NQO1: from synthetic organic chemistry to compounds with anticancer potential (2008), Org. Biomol. Chem., 6, 637-656.
[Bianchet 2008] Bianchet, M.A.; Erdemli, S.B.; Amzel, L.M. Structure, function, and mechanism of cytosolic quinone reductases (2008), Vitam. Horm., 78, 63-84.
[Cabello 2009] Cabello, C.M.; Bair, W.B.; Bause, A.S.; Wondrak, G.T. Antimelanoma activity of the redox dye DCPIP (2,6-dichlorophenolindophenol) is antagonized by NQO1 (2009), Biochem. Pharmacol., 78, 344-354.
[Nolan 2010] Nolan, K.A.; Scott, K.A.; Barnes, J.; Doncaster, J.; Whitehead, R.C.; Stratford, I.J. Pharmacological inhibitors of NAD(P)H quinone oxidoreductase, NQO1: structure/activity relationships and functional activity in tumour cells (2010), Biochem. Pharmacol., 80, 977-981.
[Gonzalez-Aragon 2010] Gonzalez-Aragon, D.; Alcain, F.J.; Ariza, J.; Jodar, L.; Barbarroja, N.; Lopez-Pedrera, C.; Villalba, J.M. ES936 stimulates DNA synthesis in HeLa cells independently on NAD(P)H:quinone oxidoreductase 1 inhibition, through a mechanism involving p38 MAPK (2010), Chem. Biol. Interact., 186, 174-183.
[Nolan 2009] Nolan, K.A.; Doncaster, J.R.; Dunstan, M.S.; Scott, K.A.; Frenkel, A.D.; Siegel, D.; Ross, D.; Barnes, J.; Levy, C.; Leys, D.; Whitehead, R.C.; Stratford, I.J.; Bryce, R.A. Synthesis and biological evaluation of coumarin-based inhibitors of NAD(P)H: quinone oxidoreductase-1 (NQO1) (2009), J. Med. Chem., 52, 7142-7156.
[Douglas 2009] Douglas, M.; Lim, A.R.; Porter, J.R.; West, K.; Pink, M.M.; Ge, J.; Wylie, A.A.; Tibbits, T.T.; Biggs, K.; Curtis, M.; Palombella, V.J.; Adams, J.; Fritz, C.C.; Normant, E. The antiproliferative activity of the heat shock protein 90 inhibitor IPI-504 is not dependent on NAD(P)H:quinone oxidoreductase 1 activity in vivo (2009), Mol. Cancer Ther., 8, 3369-3378.
[Adler 2010] Adler, J.; Reuven, N.; Kahana, C.; Shaul, Y. c-Fos proteasomal degradation is activated by a default mechanism, and its regulation by NAD(P)H:quinone oxidoreductase 1 determines c-Fos serum response kinetics (2010), Mol. Cell. Biol., 30, 3767-3778.
[Mendoza 2012] Mendoza, M.F.; Hollabaugh, N.M.; Hettiarachchi, S.U.; McCarley, R.L. Human NAD(P)H:quinone oxidoreductase type I (hNQO1) activation of quinone propionic acid trigger groups (2012), Biochemistry, 51, 8014-8026.
[Zhang 2011] Zhang, W.; Go, M.L. Methoxylation of resveratrol: effects on induction of NAD(P)H quinone-oxidoreductase 1 (NQO1) activity and growth inhibitory properties (2011), Bioorg. Med. Chem. Lett., 21, 1032-1035.
[Burke 2011] Burke, P.J.; Wong, L.C.; Jenkins, T.C.; Knox, R.J.; Stanforth, S.P. The synthesis of 2-nitroaryl-1,2,3,4-tetrahydroisoquinolines, nitro-substituted 5,6-dihydrobenzimidazo[2,1-a]isoquinoline N-oxides and related heterocycles as potential bioreducible substrates for the enzymes NAD(P)H: quinone oxidoreductase 1 and E. coli (2011), Bioorg. Med. Chem. Lett., 21, 7447-7450.
[Siegel 2011] Siegel, D.; Shieh, B.; Yan, C.; Kepa, J.K.; Ross, D. Role for NAD(P)H:quinone oxidoreductase 1 and manganese-dependent superoxide dismutase in 17-(allylamino)-17-demethoxygeldanamycin-induced heat shock protein 90 inhibition in pancreatic cancer cells (2011), J. Pharmacol. Exp. Ther., 336, 874-880.
[Rougee 2016] Rougee, L.R.; Riches, Z.; Berman, J.M.; Collier, A.C. The ontogeny and population variability of human hepatic NADPH dehydrogenase quinone oxido-reductase 1 (NQO1) (2016), Drug Metab. Dispos., 44, 967-974 .
[Newsome 2013] Newsome, J.J.; Hassani, M.; Swann, E.; Bibby, J.M.; Beall, H.D.; Moody, C.J. Benzofuran-, benzothiophene-, indazole- and benzisoxazole-quinones excellent substrates for NAD(P)H quinone oxidoreductase 1 (2013), Bioorg. Med. Chem., 21, 2999-3009 .
[Sasaki 2014] Sasaki, J.; Sano, K.; Hagimori, M.; Yoshikawa, M.; Maeda, M.; Mukai, T. Synthesis and in vitro evaluation of radioiodinated indolequinones targeting NAD(P)H quinone oxidoreductase 1 for internal radiation therapy (2014), Bioorg. Med. Chem., 22, 6039-6046 .
[Bian 2015] Bian, J.; Xu, L.; Deng, B.; Qian, X.; Fan, J.; Yang, X.; Liu, F.; Xu, X.; Guo, X.; Li, X.; Sun, H.; You, Q.; Zhang, X. Synthesis and evaluation of (+-)-dunnione and its ortho-quinone analogues as substrates for NAD(P)H quinone oxidoreductase 1 (NQO1) (2015), Bioorg. Med. Chem. Lett., 25, 1244-1248 .
[Nagata 2013] Nagata, M.; Kimura, T.; Suzumura, T.; Kira, Y.; Nakai, T.; Umekawa, K.; Tanaka, H.; Matsuura, K.; Mitsuoka, S.; Yoshimura, N.; Oka, T.; Kudoh, S.; Hirata, K. C609T polymorphism of NADPH quinone oxidoreductase 1 correlates clinical hematological toxicities in lung cancer patients treated with amrubicin (2013), Clin. Med. Insights Oncol., 7, 31-39 .
[Zhang 2017a] Zhang, X.; Han, K.; Yuan, D.H.; Meng, C.Y. Overexpression of NAD(P)H quinone oxidoreductase 1 inhibits hepatocellular carcinoma cell proliferation and induced apoptosis by activating AMPK/PGC-1alpha pathway (2017), DNA Cell Biol., 36, 256-263 .
[Lienhart 2014] Lienhart, W.D.; Gudipati, V.; Uhl, M.K.; Binter, A.; Pulido, S.A.; Saf, R.; Zangger, K.; Gruber, K.; Macheroux, P. Collapse of the native structure caused by a single amino acid exchange in human NAD(P)H quinone oxidoreductase (2014), FEBS J., 281, 4691-4704 .
[Lienhart 2017] Lienhart, W.D.; Strandback, E.; Gudipati, V.; Koch, K.; Binter, A.; Uhl, M.K.; Rantasa, D.M.; Bourgeois, B.; Madl, T.; Zangger, K.; Gruber, K.; Macheroux, P. Catalytic competence, structure and stability of the cancer-associated R139W variant of the human NAD(P)H quinone oxidoreductase 1 (NQO1) (2017), FEBS J., 284, 1233-1245 .
[Glorieux 2016] Glorieux, C.; Sandoval, J.M.; Dejeans, N.; Ameye, G.; Poirel, H.A.; Verrax, J.; Calderon, P.B. Overexpression of NAD(P)H quinone oxidoreductase 1 (NQO1) and genomic gain of the NQO1 locus modulates breast cancer cell sensitivity to quinones (2016), Life Sci., 145, 57-65 .
[Bang 2017] Bang, H.; Park, S.; Saeidi, S.; Na, H.; Surh, Y. Docosahexaenoic acid induces expression of heme oxygenase-1 and NAD(P)H Quinone oxidoreductase through activation of Nrf2 in human mammary epithelial cells (2017), Molecules, 22, E969 .
[Gayam 2016] Gayam, S.R.; Venkatesan, P.; Sung, Y.M.; Sung, S.Y.; Hu, S.H.; Hsu, H.Y.; Wu, S.P. An NAD(P)H quinone oxidoreductase 1 (NQO1) enzyme responsive nanocarrier based on mesoporous silica nanoparticles for tumor targeted drug delivery in vitro and in vivo (2016), Nanoscale, 8, 12307-12317 .
[Cui 2014] Cui, X.; Jin, T.; Wang, X.; Jin, G.; Li, Z.; Lin, L. NAD(P)H quinone oxidoreductase-1 overexpression predicts poor prognosis in small cell lung cancer (2014), Oncol. Rep., 32, 2589-2595 .
[Okubo 2016] Okubo, A.; Yasuhira, S.; Shibazaki, M.; Takahashi, K.; Akasaka, T.; Masuda, T.; Maesawa, C. NAD(P)H dehydrogenase, quinone 1 (NQO1), protects melanin-producing cells from cytotoxicity of rhododendrol (2016), Pigment cell Melanoma Res., 29, 309-316 .
[Kasai 2016] Kasai, S.; Arakawa, N.; Okubo, A.; Shigeeda, W.; Yasuhira, S.; Masuda, T.; Akasaka, T.; Shibazaki, M.; Maesawa, C. NAD(P)H quinone oxidoreductase-1 expression sensitizes malignant melanoma cells to the HSP90 inhibitor 17-AAG (2016), PLoS ONE, 11, e0153181 .
[Zhang 2017b] Zhang, Y.; den Braver-Sewradj, S.P.; Vos, J.C.; Vermeulen, N.P.E.; Commandeur, J.N.M. Human glutathione S-transferases- and NAD(P)H quinone oxidoreductase 1-catalyzed inactivation of reactive quinoneimines of amodiaquine and N-desethylamodiaquine Possible implications for susceptibility to amodiaquine-induced liver toxicity (2017), Toxicol. Lett., 275, 83-91 .